A biochemical reaction

Equation:
UDP-glucose + 4-Coumaryl alcohol <=> UDP + 4-Hydroxycinnamyl alcohol 4-D-glucoside

Compounds:
  UDP (C00015, C9H14N2O12P2)
  UDP-glucose (C00029, C15H24N2O17P2)
  4-Coumaryl alcohol (C02646, C9H10O2)
  4-Hydroxycinnamyl alcohol 4-D-glucoside (C05855, C15H20O7)

Substrate-product pairs:
  UDP / UDP-glucose (RC00005)
  4-Coumaryl alcohol / 4-Hydroxycinnamyl alcohol 4-D-glucoside (RC00171)

Pathways:
  Phenylpropanoid biosynthesis (map00940)
  Biosynthesis of secondary metabolites (map01110)

The reaction described above: UDPglucose:coniferyl-alcohol 4'-beta-D-glucosyltransferase
KEGG reaction R04005

Enzymes:
  coniferyl-alcohol glucosyltransferase (EC 2.4.1.111)

Orthologs:
  coniferyl-alcohol glucosyltransferase (UGT72E, K12356): Arabidopsis UGT72E1, UGT72E3, UGT72E2
